MNXR174406: tryptophan aminopeptidase

Reaction: a peptide with an N-terminal L-tryptophan (MNXM21347) + H2O (WATER) = Peptides (MNXM588971) + L-tryptophan (MNXM741553)
Not balanced or not checked.
Compounds:
- a peptide with an N-terminal L-tryptophan (MNXM21347; metacycM:Protein-With-N-Terminal-Tryptophans), C13H14N3O2*2, charge 1, SMILES [*]C(=O)[C@H]([*])NC(=O)[C@@H]([NH3+])CC1=CNC2=C1C=CC=C2
- H2O (WATER; mnx:WATER), H2O, charge 0, SMILES [H]O[H]
- Peptides (MNXM588971; seedM:cpd27839), *, charge 0, SMILES [*]
- L-tryptophan (MNXM741553; chebi:57912), C11H12N2O2, charge 0, SMILES [NH3+][C@@H](CC1=CNC2=C1C=CC=C2)C(=O)[O-]
EC numbers: 3.4.11.17 (tryptophanyl aminopeptidase)

The same reaction in each source database:
- ModelSEED rxn18030 (tryptophan aminopeptidase; 3.4.11.17-RXN.c; L-tryptophan aminopeptidase; tryptophanyl aminopeptidase): H2O + Protein-With-N-Terminal-Tryptophans = L-Tryptophan + H+ + Peptides
